# Module M1: glycerol metabolic process

Organism: Bacillus subtilis subsp. subtilis str. 168
Source: Abasy Atlas
Method: natural decomposition of the regulatory network into locally independent modules

Genes:
- glpD: aerobic glycerol-3-phosphate dehydrogenase
- glpF: glycerol uptake facilitator protein
- glpK: glycerol kinase
- glpP: glycerol uptake operon antiterminator regulatory protein
- glpQ: glycerophosphoryl diester phosphodiesterase
- glpT: glycerol-3-phosphate transporter

Enriched processes: glycerol metabolic process (GO:0006071, q = 6.3e-11); glycerol-3-phosphate metabolic process (GO:0006072, q = 1.3e-04); glycerol catabolic process (GO:0019563, q = 1.3e-04); transcription antitermination (GO:0031564, q = 3.3e-02)
